Relations of Homo sapiens SP2-AS1 in Comparative Toxicogenomics Database, through Pathway Commons
This database curates links between chemicals and genes. Its gene-to-gene pairs are inferred by rule, often only because both genes are linked to the same chemical, so the cited papers may not show a direct effect.

SP2-AS1 has its expression controlled by NOG [PMID 27188386].
SP2-AS1 is affected by aflatoxin B1 [PMID 30157460]; benzo[a]pyrene [PMID 30157460]; benzo[e]pyrene [PMID 30157460]; cyclosporin A [PMID 27989131]; dorsomorphin [PMID 27188386]; methapyrilene [PMID 30157460]; valproic acid [PMID 27188386].